Pathway: pyridoxal 5'-phosphate biosynthesis
Organism: Methanosarcina barkeri (strain Fusaro / DSM 804)

Class: Cofactor biosynthesis

Member: Pyridoxal 5'-phosphate synthase subunit PdxT, gene pdxT (Mbar_A3580), UniProt Q465J4, EC 4.3.3.6, 3.5.1.2
  aldehydo-D-ribose 5-phosphate + D-glyceraldehyde 3-phosphate + L-glutamine = pyridoxal 5'-phosphate + L-glutamate + phosphate + 3 H2O + H(+) [RHEA:31507]
  L-glutamine + H2O = L-glutamate + NH4(+) [RHEA:15889]
  Evidence for the pathway: by sequence model
